MNXR183542: glycerol-3-phosphate 1-O-acyltransferase

Reaction: 1-tetradecanoyl-sn-glycerol 3-phosphate + ACP = sn-glycerol 3-phosphate + O-(S-tetradecanoylpantetheine-4'-phosphoryl)-L-serine residue
Not balanced or not checked.
Compounds:
- 1-tetradecanoyl-sn-glycerol 3-phosphate (MNXM1371573; chebi:72683), C17H33O7P, charge -2, SMILES CCCCCCCCCCCCCC(=O)OC[C@@H](O)COP(=O)([O-])[O-]
- ACP (MNXM740696; seedM:cpd11493)
- sn-glycerol 3-phosphate (MNXM66; chebi:57597), C3H7O6P, charge -2, SMILES O=P([O-])([O-])OC[C@H](O)CO
- O-(S-tetradecanoylpantetheine-4'-phosphoryl)-L-serine residue (MNXM728549; chebi:78477), C28H51N3O9PS*2, charge -1, SMILES [*]N[C@@H](COP(=O)([O-])OCC(C)(C)[C@@H](O)C(=O)NCCC(=O)NCCSC(=O)CCCCCCCCCCCCC)C([*])=O
EC numbers: 2.3.1.15 (glycerol-3-phosphate 1-O-acyltransferase)

The same reaction in each source database:
- ModelSEED rxn40554: Glycerol-3-phosphate + Myristoyl-ACPs = ACP + 1-tetradecanoyl-sn-glycerol 3-phosphate
